Reaction: Periplasmic lipopolysaccharide group O:9 with a very long O antigen polysaccharide (MNXM1092211) + undecaprenyl diphosphate (MNXM1364680) = Periplasmic O antigen group O:9 polysaccharide with a very long chain length (100 repeat units) (MNXM1092419) + Core oligosaccharide lipid A (MNXM47647)
Not balanced or not checked.

The same reaction in each source database:
- BiGG: H+ + Undecaprenyl diphosphate + Periplasmic lipopolysaccharide group O:9 with a very long O antigen polysaccharide = Core oligosaccharide lipid A + Periplasmic O antigen group O:9 polysaccharide with a very long chain length (100 repeat units)

Names: Very long O-antigen group O:9 ligase

Source identifiers: BiGG OA9LVL
MetaNetX MNXR160122
